L-threonine degradation via oxydo-reductase pathway in Paraburkholderia phytofirmans (strain DSM 17436 / LMG 22146 / PsJN) (Burkholderia phytofirmans)

Class: Amino-acid degradation

Sub-pathway: glycine from L-threonine
Step 1 of 2: L-threonine 3-dehydrogenase, gene tdh (Bphyt_7003), UniProt B2T7X5, EC 1.1.1.103
  L-threonine + NAD(+) = (2S)-2-amino-3-oxobutanoate + NADH + H(+) [RHEA:13161]
  Cofactors: Zn(2+)
  Location: Cytoplasm
  Function: Catalyzes the NAD(+)-dependent oxidation of L-threonine to 2-amino-3-ketobutyrate.
  Evidence for the pathway: by sequence model
